Pathway: ADP-L-glycero-beta-D-manno-heptose biosynthesis
Organism: Vibrio cholerae serotype O1 (strain ATCC 39541 / Classical Ogawa 395 / O395)

Class: Nucleotide-sugar biosynthesis

Sub-pathway: ADP-L-glycero-beta-D-manno-heptose from D-glycero-beta-D-manno-heptose 7-phosphate
Step 1 of 4: Bifunctional protein HldE, gene hldE (VC0395_A2014), UniProt A5F5J2, EC 2.7.1.167, 2.7.7.70
  D-glycero-beta-D-manno-heptose 7-phosphate + ATP = D-glycero-beta-D-manno-heptose 1,7-bisphosphate + ADP + H(+) [RHEA:27473]
  D-glycero-beta-D-manno-heptose 1-phosphate + ATP + H(+) = ADP-D-glycero-beta-D-manno-heptose + diphosphate [RHEA:27465]
  Evidence for the pathway: by sequence model
Step 3 of 4: Bifunctional protein HldE, gene hldE (VC0395_A2014), UniProt A5F5J2, EC 2.7.1.167, 2.7.7.70
  D-glycero-beta-D-manno-heptose 7-phosphate + ATP = D-glycero-beta-D-manno-heptose 1,7-bisphosphate + ADP + H(+) [RHEA:27473]
  D-glycero-beta-D-manno-heptose 1-phosphate + ATP + H(+) = ADP-D-glycero-beta-D-manno-heptose + diphosphate [RHEA:27465]
  Evidence for the pathway: by sequence model
Step 4 of 4: ADP-L-glycero-D-manno-heptose-6-epimerase, gene hldD (VC0395_A2620), UniProt A5F3Z4, EC 5.1.3.20
  ADP-D-glycero-beta-D-manno-heptose = ADP-L-glycero-beta-D-manno-heptose [RHEA:17577]
  Cofactors: NADP(+)
  Function: Catalyzes the interconversion between ADP-D-glycero-beta-D-manno-heptose and ADP-L-glycero-beta-D-manno-heptose via an epimerization at carbon 6 of the heptose.
  Evidence for the pathway: by sequence model
